Meta Gene Regulatory Networks in Maize Highlight Functionally Relevant Regulatory Interactions
Meta Gene Regulatory Networks in Maize Highlight Functionally Relevant Regulatory Interactions. Peng Zhou, et al. Plant Cell. 2020 May;32(5):1377-1396. PMC7203921, Figure 5

Different Coexpression-Based GRNs Capture Distinct Aspects of Classic and CornCyc Metabolic Pathways.(A) and (B) Anthocyanin biosynthesis pathway (A) regulated by R1 (Zm00001d026147) and PL1 (Zm00001d037118; see [B]).(C) and (D) DIMBOA biosynthesis pathway (C) and four potential regulators (D): G2 (Zm00001d039260), D8 (Zm00001d033680), NACTF21 (Zm00001d036050), and MYB112 (Zm00001d046632).(E) and (F) Chlorophyllide biosynthesis pathway (E) potentially regulated by HB26 (Zm00001d008612; see [F]).(G) Network key mappings used in (B), (D), and (F). Mappings of reference gene IDs to aliases were obtained from MaizeGDB (https://maizegdb.org/associated_genes?type=allandstyle=table). For genes without aliases, the reference gene IDs were prefix-trimmed (Zm00001d) before displaying.
